Left side:
- 2 x Fe(III)-[cytochrome c550]: GENERIC:11209; reactive part Fe(3+) (CHEBI:29034)
- an aliphatic amine [primary aliphatic ammonium ion]: CHEBI:58001; formula CH5NR, charge 1; SMILES [1*]C[NH3+]
- H2O [water]: CHEBI:15377; formula H2O, charge 0; SMILES O
Right side:
- 2 x Fe(II)-[cytochrome c550]: GENERIC:11210; reactive part Fe(2+) (CHEBI:29033)
- 2 x H(+) [hydron]: CHEBI:15378; formula H, charge 1; SMILES [H+]
- an aldehyde [aldehyde]: CHEBI:17478; formula CHOR, charge 0; SMILES *C=O
- NH4(+) [ammonium]: CHEBI:28938; formula H4N, charge 1; SMILES [NH4+]
Reaction SMILES (left to right): [Fe+3].[Fe+3].[1*]C[NH3+].[H]O[H]>>[Fe+2].[Fe+2].*C([H])=O.[H][N+]([H])([H])[H].[H+].[H+]
Status: approved, chemically balanced.

Enzymes curated in Swiss-Prot (1 proteins, 1 organisms):
- Paracoccus denitrificans: qhnDH, Quinohemoprotein amine dehydrogenase subunit gamma (Q8VUS8; physiological direction left-to-right; experimental; PMID:11168384, PMID:10346915)

Literature: PMID:11168384

These participants make up RHEA:21916: 2 Fe(III)-[cytochrome c550] + an aliphatic amine + H2O = 2 Fe(II)-[cytochrome c550] + an aldehyde + NH4(+) + 2 H(+)
Gene Ontology function: GO:0030058 aliphatic amine dehydrogenase activity
Cross-references: MetaCyc AMINE-DEHYDROGENASE-RXN
Specific form of: an aliphatic amine + A + H2O = an aldehyde + AH2 + NH4(+) (RHEA:51128)
